MYC coordinates multiple metabolic events to activate nucleotide metabolism
Regulation of cancer cell metabolism: oncogenic MYC in the driver’s seat. Yang Dong, et al. Signal Transduct Target Ther. 2020;5:124. PMC7351732, F4

MYC coordinates multiple metabolic events to activate nucleotide metabolism. MYC activates ODC, SMS, and SRM to promote polyamine biosynthesis. MYC drives nucleotide biosynthesis (1) by facilitating generation of PRPP, which offers skeleton for de novo purine and pyrimidine biosynthesis; (2) by facilitating generation of serine and glycine, which offers one-carbon unit for folate cycle; and (3) by directly inducing enzymes involved in de novo nucleotide biosynthesis. Enzymes labeled in red are upregulated by MYC. ARG1 arginase 1, AMP adenosine monophosphate, CAD carbamoyl-phosphate synthetase; CDP cytosine diphosphate; CHOTHF formyl tetrahydrofolate; CH2THF 5,10-methylene tetrahydrofolate; CH3THF methyl tetrahydrofolate, CTP cytosine triphosphate, dcSAM decarboxylated S-adenosyl-methionine, DHO dihydroorotate, DHODH dihydroorotate dehydrogenase, DHF dihydrofolate, dUDP deoxyuridine diphosphate, dTMP deoxythymidine monophosphate, Gly glycine, GMPS guanosine monophosphate synthetase, G6PD glucose-6-phosphate dehydrogenase, IMP inosine monophosphate, IMPDH inosine-5′-monophosphate dehydrogenase, MTA 5′-methylthioadenosine, MTR 5-methylthioribose-1-phosphate, ODC ornithine decarboxylase, OMP orotate monophosphate, PHGDH phosphoglycerate dehydrogenase, PPAT phosphoribosyl pyrophosphate amidotransferase, PPP pentose phosphate pathway, PRA 5-phosphoribosylamine, PRPP phosphoribosyl pyrophosphate, PRPS pyrophosphate synthetase, PSAT phosphoserine aminotransferase, PSPH phosphate ester hydrolysis, PUT putrescine, R5P ribose 5-phosphate, SAM S-adenosyl methionine, Ser serine, SHMT serine hydroxymethyltransferase, SMS spermine synthase, SPD spermidine, SPM spermine, SRM spermidine synthase, THF tetrahydrofolate, Tkt transketolase, TS thymidylate synthase, UDP uridine diphosphate, UTP uridine triphosphate

Automatic matches of the figure's words to Homo sapiens gene names (unchecked): GMPS, IMPDH2, IMPDH1, ARG1, OMP, SRM, SMS, DHODH, PPAT, MTR, PSPH, PRPS2, PSAT1, TKT, G6PD, PHGDH, CAD
Automatic matches of the figure's words to Mus musculus gene names (unchecked): Gmps, Impdh2, Impdh1, Arg1, thf, Omp, Srm, Sms, Dhodh, Ppat, Mtr, Psph, Prps2, Psat1, Tkt, Phgdh, Cad
